Ethidium
Rattus norvegicus, Comparative Toxicogenomics Database, MeSH D004996

Interactions in context:
- GJA1 protein results in increased uptake of Ethidium (PMID 26926986)
